SUMOylation of chromatin organization proteins

Organism: Homo sapiens
Source: Reactome R-HSA-4551638

SUMOylation of proteins involved in chromatin organization regulates gene expression in several ways: direct influence on catalytic activity of enzymes that modify chromatin, recruitment of proteins that form repressive (e.g. PRC1) or activating complexes on chromatin, recruitment of proteins to larger bodies (e.g PML bodies) in the nucleus (reviewed in Cubenas-Potts and Matunis 2013).
References, PMID: 23328396

Parent pathway: SUMO E3 ligases SUMOylate target proteins

Steps (the source gives no order):

Step 1. ZBED1 (DREF) SUMOylates CHD3 with SUMO1
Reaction: SUMO1:C93-UBE2I + CHD3 → monoSUMO1-K1971-CHD3 + UBE2I
Location: nucleoplasm
Enzyme or catalyst: ZBED1, SUMO transferase activity
ZBED1 (hDREF) SUMOylates CHD3 (Mi2alpha) at lysine-1971 with SUMO1 (Yamashita et al. 2016). SUMOylation leads to dissociation of CHD3 from chromatin and suppresses transcriptional repression by CHD3.
Where:
  SUMO1:C93-UBE2I = complex of SUMO1-C93-UBE2I, UBE2I-G97-SUMO1
  SUMO1-C93-UBE2I: with S-(glycyl)-L-cysteine (Cys-Gly) at 93
  UBE2I-G97-SUMO1: with S-(glycyl)-L-cysteine (Cys-Gly) at 97
  monoSUMO1-K1971-CHD3: with sumoylated lysine at 1971
References, PMID: 27068747
Follows, from another pathway: Transfer of SUMO1 from E1 to UBE2I (UBC9) (in SUMO is transferred from E1 to E2 (UBE2I, UBC9))

Step 2. RANBP2 SUMOylates HDAC4 with SUMO2,3
Reaction: 2 UBE2I:SUMO2,UBE2I:SUMO3 + HDAC4 → 2 UBE2I + polySUMO2,3-K559-HDAC4
Location: nucleoplasm
Enzyme or catalyst: Nuclear Pore Complex (NPC) [nuclear envelope], SUMO transferase activity (active unit: RANBP2)
RANBP2 SUMOylates HDAC4 at lysine-559 with SUMO2,3 (Kirsh et al. 2002). SUMOylation increases transcription repression by HDAC4.
Where:
  UBE2I:SUMO2,UBE2I:SUMO3 = any of SUMO2:UBE2I, SUMO3:UBE2I
  SUMO2:UBE2I = complex of UBE2I-G93-SUMO2, SUMO2-C93-UBE2I
  UBE2I-G93-SUMO2: with S-(glycyl)-L-cysteine (Cys-Gly) at 93
  SUMO2-C93-UBE2I: with S-(glycyl)-L-cysteine (Cys-Gly) at 93
  SUMO3:UBE2I = complex of SUMO3-C93-UBE2I, UBE2I-G92-SUMO3
  SUMO3-C93-UBE2I: with S-(glycyl)-L-cysteine (Cys-Gly) at 93
  UBE2I-G92-SUMO3: with S-(glycyl)-L-cysteine (Cys-Gly) at 92
  polySUMO2,3-K559-HDAC4: with sumoylated lysine at 559
  Nuclear Pore Complex (NPC) = complex of 16 NUP210, 32 Nup107-160 complex, 32 Nup62 Complex, 32 Nup93 complex, 16 Tpr, 16 POM121, 32 Nup50, 8 Nup153, 8 AAAS(1-546), 8 Nup214, 48 RAE1, 8 NUP98, 16 Nup188, 8 RANBP2, 16 NUPL2 (NUP42), 32 NDC1, 32 Nup88, 16 SEH1L-2
  Nup107-160 complex = complex of Nup107, SEC13, NUP98-5, Nup37, Nup133, SEH1L-1, Nup85, Nup160, Nup43
  Nup62 Complex = complex of Nup62, Nup54, NUP58
  NUP58 = any of NUP58-1, NUP58-2
  Nup93 complex = complex of Nup93, NUP35, Nup205, Nup155
  POM121 = any of POM121, POM121C
  NUP98 = any of NUP98-4, NUP98-3
References, PMID: 12032081
Follows, from another pathway: Transfer of SUMO2 from E1 to UBE2I (UBC9) (in SUMO is transferred from E1 to E2 (UBE2I, UBC9)); Transfer of SUMO3 from E1 to UBE2I (UBC9) (in SUMO is transferred from E1 to E2 (UBE2I, UBC9))

Step 3. RANBP2 SUMOylates HDAC4 with SUMO1
Reaction: SUMO1:C93-UBE2I + HDAC4 → UBE2I + monoSUMO1-K559-HDAC4
Location: nucleoplasm
Enzyme or catalyst: Nuclear Pore Complex (NPC) [nuclear envelope], SUMO transferase activity (active unit: RANBP2)
RANBP2 SUMOylates HDAC4 at lysine-559 with SUMO1 (Kirsh et al. 2002, Knipscheer et al. 2008). SUMOylation increases transcription repression by HDAC4.
Where:
  monoSUMO1-K559-HDAC4: with sumoylated lysine at 559
References, PMID: 18691969, 12032081
Follows, from another pathway: Transfer of SUMO1 from E1 to UBE2I (UBC9) (in SUMO is transferred from E1 to E2 (UBE2I, UBC9))

Step 4. SUMOylation of CBX5 with SUMO1
Reaction: 2 SUMO1:C93-UBE2I + CBX5 → 2 UBE2I + monoSUMO1-K84,K-CBX5
Location: nucleoplasm
Enzyme or catalyst: SUMO1:C93-UBE2I, SUMO transferase activity (active unit: UBE2I)
As inferred from mouse homologs, CBX5 (HP1 alpha) is SUMOylated at lysine-84 and other lysine residues with SUMO1. SUMOylated CBX5 associates with long non-coding transcripts in pericentric heterochromatin and SUMOylation is required for initial targeting of CBX5 to pericentric domains.
Where:
  monoSUMO1-K84,K-CBX5: with sumoylated lysine at 84, sumoylated lysine
Follows, from another pathway: Transfer of SUMO1 from E1 to UBE2I (UBC9) (in SUMO is transferred from E1 to E2 (UBE2I, UBC9))

Step 5. PIAS1 SUMOylates SATB2 with SUMO3
Reaction: 4 SUMO3:UBE2I + SATB2 → 4 UBE2I + polySUMO3-K233,K350-SATB2
Location: nucleoplasm
Enzyme or catalyst: PIAS1, SUMO transferase activity
PIAS1 SUMOylates SATB2 at lysine-233 and lysine-350 with SUMO3 (Dobreva et al. 2003, Lamoliatte et al. 2013, Lamoliatte et al. 2014). SUMOylation reduces binding of SATB2 to matrix attachment regions and reduces activation of transcription by SATB2. SUMOylated SATB2 is localized to the nuclear periphery.
Where:
  polySUMO3-K233,K350-SATB2: with sumoylated lysine at 233, sumoylated lysine at 350
References, PMID: 25391492, 14701874, 23750026
Follows, from another pathway: Transfer of SUMO3 from E1 to UBE2I (UBC9) (in SUMO is transferred from E1 to E2 (UBE2I, UBC9))

Step 6. PIAS1 SUMOylates L3MBTL2 with SUMO2
Reaction: L3MBTL2 + 4 SUMO2:UBE2I → 4 UBE2I + polySUMO2-K675,K700-L3MBTL2
Location: nucleoplasm
Enzyme or catalyst: PIAS1, SUMO transferase activity
PIAS1 and possibly other SUMO E3 ligases SUMOylates L3MBTL2 with SUMO2 at lysine-675 and lysine-700 near the C-terminus (Stielow et al. 2014, Tammsalu et al. 2014). SUMOylation of L3MBTL2 does not appear to affect its chromatin binding activity, however SUMOylation does enhance transcriptional repression of a subset of L3MBTL2-target genes, particularly those with low L3MBTL2 occupancy including pro-inflammatory genes (Stielow et al. 2014). SUMOylated L3MBTL2 appears to increase the level of local ubiquitinated histone H2A (Stielow et al. 2014).
Where:
  polySUMO2-K675,K700-L3MBTL2: with sumoylated lysine at 675, sumoylated lysine at 700
References, PMID: 24782567, 24369422
Follows, from another pathway: Transfer of SUMO2 from E1 to UBE2I (UBC9) (in SUMO is transferred from E1 to E2 (UBE2I, UBC9))

Step 7. SUMOylation of HDAC1 with SUMO1
Reaction: 2 SUMO1:C93-UBE2I + HDAC1 → 2 UBE2I + monoSUMO1-K444,K476-HDAC1
Location: nucleoplasm
Enzyme or catalyst: SUMO1:C93-UBE2I, SUMO transferase activity (active unit: UBE2I)
HDAC1 is SUMOylated at lysine-444 and lysine-476 with SUMO1 (Kirsh et al. 2002, David et al. 2002, Cheng et al. 2004, Citro et al. 2013). SUMOylation with SUMO1 enhances transcription repression by HDAC1 and promotes degradation of HDAC1 (Citro et al. 2013). HDAC1 can also be SUMOylated with SUMO2, which enhances stability of HDAC1 (Citro et al. 2013).
Where:
  monoSUMO1-K444,K476-HDAC1: with sumoylated lysine at 444, sumoylated lysine at 476
References, PMID: 11960997, 15199155, 12032081, 24068740
Follows, from another pathway: Transfer of SUMO1 from E1 to UBE2I (UBC9) (in SUMO is transferred from E1 to E2 (UBE2I, UBC9))

Step 8. PIAS1 SUMOylates SATB1 with SUMO2,3
Reaction: 2 UBE2I:SUMO2,UBE2I:SUMO3 + Satb1 → 2 UBE2I + polySUMO2,3-K744-SATB1
Location: nucleoplasm
Enzyme or catalyst: PIAS1, SUMO transferase activity
PIAS1 SUMOylates SATB1 at lysine-744 with SUMO2,3 (Tan et al. 2008, Tan et al. 2010, Tammsalu et al. 2014). SUMOylation targets SATB1 to PML bodies where it is cleaved by caspase.
Where:
  polySUMO2,3-K744-SATB1: with sumoylated lysine at 744
References, PMID: 20351170, 18408014, 24782567
Follows, from another pathway: Transfer of SUMO2 from E1 to UBE2I (UBC9) (in SUMO is transferred from E1 to E2 (UBE2I, UBC9)); Transfer of SUMO3 from E1 to UBE2I (UBC9) (in SUMO is transferred from E1 to E2 (UBE2I, UBC9))

Step 9. PIAS1 SUMOylates SATB1 with SUMO1
Reaction: Satb1 + SUMO1:C93-UBE2I → UBE2I + monoSUMO1-K744-SATB1
Location: nucleoplasm
Enzyme or catalyst: PIAS1, SUMO transferase activity
PIAS1 SUMOylates SATB1 at lysine-744 with SUMO1 (Tan et al. 2008, Tan et al. 2010). SUMOylation targets SATB1 to PML bodies where it is cleaved by caspase.
Where:
  monoSUMO1-K744-SATB1: with sumoylated lysine at 744
References, PMID: 20351170, 18408014
Follows, from another pathway: Transfer of SUMO1 from E1 to UBE2I (UBC9) (in SUMO is transferred from E1 to E2 (UBE2I, UBC9))

Step 10. SUMOylation of HDAC2 with SUMO1
Reaction: HDAC2 + SUMO1:C93-UBE2I → UBE2I + monoSUMO1-K462-HDAC2
Location: nucleoplasm
Enzyme or catalyst: SUMO1:C93-UBE2I, SUMO transferase activity (active unit: UBE2I)
HDAC2 is SUMOylated at lysine-462 with SUMO1 (Brandl et al. 2012). SUMOylation of HDAC2 blocks TP53-dependent (p53-dependent) expression of genes but is required for induction of NF-kB-dependent gene expression (Wagner et al. 2015).
Where:
  monoSUMO1-K462-HDAC2: with sumoylated lysine at 462
References, PMID: 25704882, 22493095
Follows, from another pathway: Transfer of SUMO1 from E1 to UBE2I (UBC9) (in SUMO is transferred from E1 to E2 (UBE2I, UBC9))

Step 11. SUMOylation of Histone H4 with SUMO3
Reaction: HIST1H4 (H4C1) + 2 SUMO3:UBE2I → 2 UBE2I + HIST1H4A (H4C1) {sumoylated lysine}
Location: nucleoplasm
Enzyme or catalyst: SUMO3:UBE2I, SUMO transferase activity
Histone H4 (HIST1H4) is SUMOylated at an unknown residue with SUMO3 (Shiio and Eisenman 2003). SUMOylation of histone H4 is associated with repression of transcription.
References, PMID: 14578449
Follows, from another pathway: Transfer of SUMO3 from E1 to UBE2I (UBC9) (in SUMO is transferred from E1 to E2 (UBE2I, UBC9))

Step 12. CBX4 SUMOylates BMI1 in PRC1 with SUMO1
Reaction: SUMO1:C93-UBE2I + PRC1 complex → UBE2I + monoSUMO1-BMI1:PRC1
Location: nucleoplasm
Enzyme or catalyst: PRC1 complex, SUMO transferase activity (active unit: CBX4)
CBX4 SUMOylates BMI1 in Polycomb Repressive Complex 1 (PRC1) at lysine-88 (Ismail et al. 2012). SUMOylation of BMI1 is necessary for its accumulation at sites of DNA damage. CBX4 directly binds poly(ADP-ribose) synthesized by PARP1 at sites of damage.
Where:
  PRC1 complex = complex of RING1,RNF2, PHC1,PHC2,PHC3, BMI1,PCGF2, SCMH1-2, CBX2,CBX4,CBX8
  RING1,RNF2 = any of RING1, RNF2
  PHC1,PHC2,PHC3 = any of PHC1, PHC2, PHC3
  BMI1,PCGF2 = any of BMI1, PCGF2
  CBX2,CBX4,CBX8 = any of CBX2, CBX4, CBX8
  monoSUMO1-BMI1:PRC1 = complex of CBX2, monoSUMO1-K88-BMI1, PHC1, PHC3, CBX4, PHC2, RING1, SCMH1-2, RNF2, CBX8, PCGF2
  monoSUMO1-K88-BMI1: with sumoylated lysine at 88
References, PMID: 22402492
Follows, from another pathway: Transfer of SUMO1 from E1 to UBE2I (UBC9) (in SUMO is transferred from E1 to E2 (UBE2I, UBC9))

Step 13. SUMOylation of Histone H4 with SUMO1
Reaction: HIST1H4 (H4C1) + SUMO1:C93-UBE2I → UBE2I + HIST1H4A (H4C1) {sumoylated lysine}
Location: nucleoplasm
Enzyme or catalyst: SUMO1:C93-UBE2I, SUMO transferase activity (active unit: UBE2I)
Histone H4 (HIST1H4) is SUMOylated at an unknown residue with SUMO1 (Shiio and Eisenman 2003). SUMOylated histone H4 is associated with repression of transcription.
References, PMID: 14578449
Follows, from another pathway: Transfer of SUMO1 from E1 to UBE2I (UBC9) (in SUMO is transferred from E1 to E2 (UBE2I, UBC9))

Step 14. PIAS2-2 SUMOylates SUZ12 with SUMO1
Reaction: SUZ12 + SUMO1:C93-UBE2I → UBE2I + monoSUMO1-K75-SUZ12
Location: nucleoplasm
Enzyme or catalyst: PIAS2-2, SUMO transferase activity
PIAS2-2 (PIASxbeta) SUMOylates SUZ12, a subunit of the Polycomb Repressive Complex 2 (PRC2), at lysine-75 with SUMO1 (Riising et al. 2008). SUMOyation does not affect the repression of transcription by PRC2. The effect of SUMOylation on PRC2 function is unknown. The EZH2 subunit of PRC2 can also be SUMOylated at multiple positions.
Where:
  monoSUMO1-K75-SUZ12: with sumoylated lysine at 75
References, PMID: 18628979
Follows, from another pathway: Transfer of SUMO1 from E1 to UBE2I (UBC9) (in SUMO is transferred from E1 to E2 (UBE2I, UBC9))

Step 15. CBX4 SUMOylates CBX4 in PRC1 with SUMO1
Reaction: SUMO1:C93-UBE2I + PRC1 complex → monoSUMO1-CBX4:PRC1 + UBE2I
Location: nucleoplasm
Enzyme or catalyst: PRC1 complex, SUMO transferase activity (active unit: CBX4)
CBX4 in Polycomb Repressive Complex 1 (PRC1) autoSUMOylates with SUMO1 (Kagey et al.2005, Roscic et al. 2006, Merrill et al. 2010). As inferred from mouse homologs, SUMOylation of CBX4 appears to be essential for recruitment of the PRC1 complex to histone H3 trimethylated at lysine-27 (H3K27me3) (Kang et al. 2010).
Where:
  monoSUMO1-CBX4:PRC1 = complex of CBX2, PHC1, PHC3, PHC2, BMI1, RING1, SCMH1-2, RNF2, CBX8, PCGF2, monoSUMO1-K494-CBX4
  monoSUMO1-K494-CBX4: with sumoylated lysine at 494
References, PMID: 20098713, 17018294, 15592428, 20417598
Follows, from another pathway: Transfer of SUMO1 from E1 to UBE2I (UBC9) (in SUMO is transferred from E1 to E2 (UBE2I, UBC9))

Genes (58): AAAS, BMI1, CBX2, CBX4, CBX5, CBX8, CHD3, H4C1, HDAC1, HDAC2, HDAC4, L3MBTL2, NDC1, NUP107, NUP133, NUP153, NUP155, NUP160, NUP188, NUP205, NUP210, NUP214, NUP35, NUP37, NUP42, NUP43, NUP50, NUP54, NUP58, NUP62, NUP85, NUP88, NUP93, NUP98, PCGF2, PHC1, PHC2, PHC3, PIAS1, PIAS2, POM121, POM121C, RAE1, RANBP2, RING1, RNF2, SATB1, SATB2, SCMH1, SEC13, SEH1L, SUMO1, SUMO2, SUMO3, SUZ12, TPR, UBE2I, ZBED1